Rara (MGI:MGI:97856)
GO-CAM causal activity model. Organism: Mus musculus.

Annotated activities:
- Rara has DNA binding [direct assay: PMID 15528198]
- Rara has DNA-binding transcription factor activity [direct assay: PMID 15528198]
- Rara has RNA polymerase II transcription regulatory region sequence-specific DNA binding; input Csn3 [direct assay: PMID 23613978]
- Rara has RNA polymerase II transcription regulatory region sequence-specific DNA binding; input Rarb [direct assay: PMID 1655807]
- Rara acts causally upstream of or within growth plate cartilage development (results in development of cartilage) [genetic interaction: PMID 19389355]
- Rara acts causally upstream of or within glandular epithelial cell development (results in development of intraorbital lacrimal gland) [genetic interaction: PMID 7607067]
- Rara acts causally upstream of or within face development (results in development of face) [genetic interaction: PMID 7607067]
- Rara acts causally upstream of or within limb development (results in development of limb) [genetic interaction: PMID 7607067]
- Rara acts causally upstream of or within negative regulation of DNA-templated transcription [direct assay: PMID 11641275]
- Rara acts causally upstream of or within regulation of granulocyte differentiation [mutant phenotype: PMID 11222375]
- Rara acts causally upstream of or within positive regulation of transcription by RNA polymerase II (input Pou5f1) [genetic interaction: PMID 7823919]
- Rara acts causally upstream of or within ventricular cardiac muscle cell differentiation [mutant phenotype: PMID 9428411]
- Rara acts causally upstream of or within negative regulation of apoptotic process (part of outflow tract morphogenesis; occurs in cardiac mesenchymal cell) [genetic interaction: PMID 9659935]
- Rara acts causally upstream of or within glandular epithelial cell development (results in development of salivary gland) [genetic interaction: PMID 7607067]
- Rara acts causally upstream of or within spermatogenesis [mutant phenotype: PMID 8394014]
- Rara acts causally upstream of or within positive regulation of transcription by RNA polymerase II (input Csn3) [direct assay: PMID 23613978]
- Rara acts causally upstream of or within negative regulation of transcription by RNA polymerase II (input Pou5f1) [direct assay: PMID 8152920]
- Rara acts causally upstream of or within embryonic camera-type eye development (results in development of eye) [genetic interaction: PMID 7607067]
- Rara acts causally upstream of or within negative regulation of cell differentiation [mutant phenotype: PMID 10684250]
- Rara acts causally upstream of or within trachea cartilage development (results in development of cricoid cartilage) [mutant phenotype: PMID 9376317]
- Rara acts causally upstream of or within regulation of DNA-templated transcription [direct assay: PMID 15322135]
- Rara acts causally upstream of or within bone development (results in development of cervical vertebra) [genetic interaction: PMID 7607067, PMID 9376317]
- Rara acts causally upstream of or within neural tube closure (occurs in neural tube) [genetic interaction: PMID 7607067]
- Rara acts causally upstream of or within positive regulation of cell population proliferation [genetic interaction: PMID 18026104]
- Rara acts causally upstream of or within ureteric bud development [mutant phenotype: PMID 12195422]
- Rara acts causally upstream of or within negative regulation of transcription by RNA polymerase II [genetic interaction: PMID 7566114]
- Rara acts causally upstream of or within negative regulation of translational initiation [direct assay: PMID 18495661]
- Rara acts causally upstream of or within positive regulation of transcription by RNA polymerase II (input Epo) [genetic interaction: PMID 15766748]
- Rara acts causally upstream of or within response to retinoic acid (occurs in common myeloid progenitor) [mutant phenotype: PMID 11222375]
- Rara acts causally upstream of or within outflow tract septum morphogenesis (results in morphogenesis of outflow tract) [genetic interaction: PMID 9659935]
- Rara acts causally upstream of or within negative regulation of cartilage development [mutant phenotype: PMID 10684250]
- Rara acts causally upstream of or within multicellular organism growth [genetic interaction: PMID 19389355]
- Rara acts causally upstream of or within chondroblast differentiation [mutant phenotype: PMID 10684250]
- Rara acts causally upstream of or within negative regulation of gene expression [genetic interaction: PMID 18026104]
- Rara has nuclear receptor activity [direct assay: PMID 15528198]
- Rara has protein binding; input Nrip2 [physical interaction: PMID 10860982]
- Rara has protein binding; input Klf5 [physical interaction: PMID 12101409]
- Rara has sequence-specific DNA binding; input Pou5f1 [genetic interaction: PMID 7823919]
- Rara has sequence-specific DNA binding; input Kdm6b [direct assay: PMID 17928865]
- Rara has transcription cis-regulatory region binding [direct assay: PMID 25209250]
Other statements:
- Rara (located in cytoplasm) [direct assay: PMID 12079996]
- Rara (located in dendrite (part of hippocampus; part of neuron)) [direct assay: PMID 18495661]
- Rara (located in neuronal cell body (part of hippocampus; part of neuron)) [direct assay: PMID 18495661]
- Rara (located in nucleus) [direct assay: PMID 12079996]